# C1x-C2b:*-*:C1x+C1z-C1b+C2c; C1y-C2b:C1z-*:C1x+C1z-C1b+C2c; C1y-C2b:C1z-*:C1x+C1z-C1b+C2c; C1y-C2b:C1z-*:C1x+C1z-C1b+C2c; C1y-C2b:C1z-*:C1x+C1z-C1b+C2c; C1y-C2b:O1a-*:C1x+C1z-C1b+C2c; C1z-C2c:C1y-*:C1a+C1a+C1x-C1a+C1a+C2b; C1z-C2c:C1y-*:C1a+C1a+C1y-C1a+C1a+C2b; C1z-C2c:C1y-*:C1a+C1x+C1y-C1a+C1b+C2b; C1z-C2c:C1y-*:C1a+C1x+C1y-C1a+C1b+C2b; C1z-C2c:C1z-*:C1a+C1x+C1y-C1a+C1b+C2b; C1z-C2c:C1z-*:C1a+C1x+C1y-C1a+C1b+C2b
KEGG reaction class RC01579 (atom-type changes at the reaction centre, the different atoms and the matched atoms)

## Substrate-product pairs
Squalene / Tetrahymanol

## Reactions
Squalene + H2O <=> Tetrahymanol (R02875)

## Pathways
Sesquiterpenoid and triterpenoid biosynthesis (rn00909)
Biosynthesis of secondary metabolites (rn01110)

## Orthologs
tetrahymanol synthase [EC:4.2.1.123] (K26054)
